OptFlux repository model iSO783: Transport  Extracellular
Organism: Shewanella oneidensis MR-1
89 reactions and 120 genes.

reaction | equation | compartment | EC | gene rule | PMID
ACGAt2: N Acetyl D glucosamine transport via proton symport | N Acetyl D glucosamine [extra_organism] + H [extra_organism] → N Acetyl D glucosamine [cytosol] + H [cytosol] | several | - | SO3503 | -
ACt6: acetate transport inout via proton symport | Acetate [extra_organism] + H [extra_organism] ⇌ Acetate [cytosol] + H [cytosol] | several | - | - | -
ADNt2: adenosine transport in via proton symport | Adenosine [extra_organism] + H [extra_organism] → Adenosine [cytosol] + H [cytosol] | several | - | SO1214 or SO4296 or SO3706 or SO0093 | -
AKGt6: 2 oxoglutarate transport inout via proton symport | 2 Oxoglutarate [extra_organism] + H [extra_organism] ⇌ 2 Oxoglutarate [cytosol] + H [cytosol] | several | - | - | -
ALA_Dt4: D Alanine Sodium symporter | D Alanine [extra_organism] + Sodium [extra_organism] → D Alanine [cytosol] + Sodium [cytosol] | several | - | SO3541 or SO0858 or SO3063 | -
ALAt4: Alanine Sodium symporter | L Alanine [extra_organism] + Sodium [extra_organism] → L Alanine [cytosol] + Sodium [cytosol] | several | - | SO3541 or SO0858 or SO3063 | -
ARGabc: L arginine transport via ABC system | ATP [cytosol] + H2O [cytosol] + L Arginine [extra_organism] → ADP [cytosol] + L Arginine [cytosol] + H [cytosol] + Phosphate [cytosol] | several | 3.6.3.21 | SO1044 and SO1043 and SO1042 | -
ARSt: Arsenite transporter | Arsenate [extra_organism] + H [extra_organism] ⇌ Arsenate [cytosol] + H [cytosol] | several | - | SO1052 | -
ARSt1: arsenite transporter via uniport | arsenite [cytosol] → arsenite [extra_organism] | several | - | SO0534 | -
ASPt2_3: L asparate transport via proton symport 3 H | L Aspartate [extra_organism] + 3 H [extra_organism] → L Aspartate [cytosol] + 3 H [cytosol] | several | - | SO4417 | -
CAt4i: calcium transport out via proton antiporter | Calcium [cytosol] + H [extra_organism] → H [cytosol] + Calcium [extra_organism] | several | - | SO1001 | -
NAt9: sodium transport inout via calcium antiport | Calcium [cytosol] + Sodium [extra_organism] ⇌ Sodium [cytosol] + Calcium [extra_organism] | several | - | SO0354 | -
CBL1abc: Cob 1 alamin transport via ABC system | ATP [cytosol] + H2O [cytosol] + Cob I alamin [extra_organism] → ADP [cytosol] + Cob I alamin [cytosol] + H [cytosol] + Phosphate [cytosol] | several | 3.6.3.33 | SO0815 and SO1034 and SO1033 and SO3709 | -
CO2t: CO2 transport out via diffusion | CO2 [extra_organism] ⇌ CO2 [cytosol] | several | - | - | -
COBALTt3: cobalt transport out via proton antiporter | Co2 [cytosol] + H [extra_organism] → H [cytosol] + Co2 [extra_organism] | several | - | SO1178 | -
COBALTt5: cobalt transport inout via permease no H | Co2 [cytosol] ⇌ Co2 [extra_organism] | several | - | SO1145 or SO3984 or SO1941 or SO3966 or SO1565 | -
CRO4t6: chromate transport inout via proton symport | chromate [extra_organism] + H [extra_organism] ⇌ chromate [cytosol] + H [cytosol] | several | - | SO0986 | -
CYSt2: L cysteine transport in via proton symport | L Cysteine [extra_organism] + H [extra_organism] → L Cysteine [cytosol] + H [cytosol] | several | - | - | -
CYTDt2: cytidine transport in via proton symport | Cytidine [extra_organism] + H [extra_organism] → Cytidine [cytosol] + H [cytosol] | several | - | SO1214 or SO4296 or SO3706 or SO0093 | -
Clt: chlorideion transport out via diffusion | Chloride [extra_organism] ⇌ Chloride [cytosol] | several | - | SO1302 | -
Cut1: Copper export via ATPase | ATP [cytosol] + Cu2 [cytosol] + H2O [cytosol] → ADP [cytosol] + H [cytosol] + Phosphate [cytosol] + Cu2 [extra_organism] | several | 3.6.3, 3.6.3.4 | SO1689 | -
DADNt2: deoxyadenosine transport in via proton symport | Deoxyadenosine [extra_organism] + H [extra_organism] → Deoxyadenosine [cytosol] + H [cytosol] | several | - | SO1214 or SO4296 or SO3706 or SO0093 | -
DCYTt2: deoxycytidine transport in via proton symport | Deoxycytidine [extra_organism] + H [extra_organism] → Deoxycytidine [cytosol] + H [cytosol] | several | - | SO1214 or SO4296 or SO3706 or SO0093 | -
DIPEPabc10: Dipeptide transport via ABC system gly glu | ATP [cytosol] + H2O [cytosol] + gly glu L [extra_organism] → ADP [cytosol] + gly glu L [cytosol] + H [cytosol] + Phosphate [cytosol] | several | - | SO1805 and SO1804 and SO1803 and SO1802 and SO1801 | -
DIPEPabc13: Dipeptide transport via ABC system gly asp | ATP [cytosol] + H2O [cytosol] + gly asp L [extra_organism] → ADP [cytosol] + gly asp L [cytosol] + H [cytosol] + Phosphate [cytosol] | several | - | SO1805 and SO1804 and SO1803 and SO1802 and SO1801 | -
DURIt2: deoxyuridine transport in via proton symport | Deoxyuridine [extra_organism] + H [extra_organism] → Deoxyuridine [cytosol] + H [cytosol] | several | - | SO1214 or SO4296 or SO3706 or SO0093 | -
D_LACt2: D lactate transport via proton symport | H [extra_organism] + D Lactate [extra_organism] ⇌ H [cytosol] + D Lactate [cytosol] | several | - | SO0827 or SO1522 | -
ETOHt1: ethanol transport inout via diffusion | Ethanol [extra_organism] ⇌ Ethanol [cytosol] | several | - | - | -
FE2abc: iron II transport via ABC system | ATP [cytosol] + H2O [cytosol] + Fe2 [extra_organism] → ADP [cytosol] + Fe2 [cytosol] + H [cytosol] + Phosphate [cytosol] | several | - | SO1784 | -
FE3abc: iron III transport via ABC system | ATP [cytosol] + H2O [cytosol] + Fe3 [extra_organism] → ADP [cytosol] + Fe3 [cytosol] + H [cytosol] + Phosphate [cytosol] | several | 3.6.3.30 | SO0742 and SO0743 and SO0744 | -
FORt: formate transport via diffusion | Formate [extra_organism] ⇌ Formate [cytosol] | several | - | SO2911 | -
FRMDt: Formamide efflux | Formamide [cytosol] → Formamide [extra_organism] | several | - | - | -
FUMt2_2: Fumarate transport via proton symport 2 H | Fumarate [extra_organism] + 2 H [extra_organism] → Fumarate [cytosol] + 2 H [cytosol] | several | - | SO3134 and SO3135 and SO3136 | -
SUCFUMtdc: dicarboyxlic acid transporter succinatefumarate | Succinate [cytosol] + Fumarate [extra_organism] ⇌ Fumarate [cytosol] + Succinate [extra_organism] | several | - | SO4417 | -
SUCCt2_2: succinate transport via proton symport 2 H | 2 H [extra_organism] + Succinate [extra_organism] → 2 H [cytosol] + Succinate [cytosol] | several | - | SO3134 and SO3135 and SO3136 | -
SUCCt2_3: Succintate transport via proton symport 3 H | 3 H [extra_organism] + Succinate [extra_organism] → 3 H [cytosol] + Succinate [cytosol] | several | - | SO4417 | -
FUMt4: fumarate transport in via proton symport 3 h | Fumarate [extra_organism] + 3 H [extra_organism] → Fumarate [cytosol] + 3 H [cytosol] | several | - | SO4417 | -
GLNt2: L glutamine transport in via proton symport | L Glutamine [extra_organism] + H [extra_organism] → L Glutamine [cytosol] + H [cytosol] | several | - | - | -
GLUt2: L glutamate transport in via proton symport | L Glutamate [extra_organism] + H [extra_organism] → L Glutamate [cytosol] + H [cytosol] | several | - | SO1948 or SO0922 or SO3562 or SO4004 or SO0157 | -
GLUt4i: Naglutamate symport | L Glutamate [extra_organism] + Sodium [extra_organism] → L Glutamate [cytosol] + Sodium [cytosol] | several | - | SO2923 | -
GLYCLTt2r: glycolate transport via proton symport reversible | Glycolate [extra_organism] + H [extra_organism] ⇌ Glycolate [cytosol] + H [cytosol] | several | - | SO0827 or SO1522 | -
GLYCRt2: D glycerate transport proton symport | R Glycerate [extra_organism] + H [extra_organism] ⇌ R Glycerate [cytosol] + H [cytosol] | several | - | SO1771 | -
GLYt4: glycine reversible transport via sodium symport | Glycine [extra_organism] + Sodium [extra_organism] → Glycine [cytosol] + Sodium [cytosol] | several | - | SO3541 or SO0858 or SO3063 | -
GTHRDabc: Glutathione export via ABC system | ATP [cytosol] + Reduced glutathione [cytosol] + H2O [cytosol] → ADP [cytosol] + H [cytosol] + Phosphate [cytosol] + Reduced glutathione [extra_organism] | several | - | SO3779 and SO3780 | -
H2Ot5: H2O transport via diffusion | H2O [extra_organism] ⇌ H2O [cytosol] | several | - | SO1307 | -
HDCAt2: Hexadecanoate transport via proton symport | H [extra_organism] + hexadecanoate n C160 [extra_organism] → H [cytosol] + hexadecanoate n C160 [cytosol] | several | - | SO3099 or SO4232 | -
HGt: mercury transport | Mercury charged 2 [extra_organism] ⇌ Mercury charged 2 [cytosol] | several | - | SO1406 and SO1407 | -
ILEt4: NaIsoleucine L symporter | L Isoleucine [extra_organism] + Sodium [extra_organism] → L Isoleucine [cytosol] + Sodium [cytosol] | several | - | SO0949 | -
INDOLEt2: Indole transport via proton symport reversible | H [extra_organism] + Indole [extra_organism] ⇌ H [cytosol] + Indole [cytosol] | several | - | SO4601 | -
INSt2: inosine transport in via proton symport | H [extra_organism] + Inosine [extra_organism] → H [cytosol] + Inosine [cytosol] | several | - | - | -
LEUt4: NaLeucine L symporter | L Leucine [extra_organism] + Sodium [extra_organism] → L Leucine [cytosol] + Sodium [cytosol] | several | - | SO0949 | -
LYSt3: L lysine transport out via proton antiport | L Lysine [cytosol] + H [extra_organism] → H [cytosol] + L Lysine [extra_organism] | several | - | SO2865 | -
L_LACt2: L lactate reversible transport via proton symport | H [extra_organism] + L Lactate [extra_organism] ⇌ H [cytosol] + L Lactate [cytosol] | several | - | SO1522 or SO0827 | -
MALt2_2: Malate transport via proton symport 2 H | 2 H [extra_organism] + L Malate [extra_organism] → 2 H [cytosol] + L Malate [cytosol] | several | - | SO3134 and SO3135 and SO3136 | -
MALt2_3: Malate transport via proton symport 3 H | 3 H [extra_organism] + L Malate [extra_organism] → 3 H [cytosol] + L Malate [cytosol] | several | - | SO4417 | -
MGt3: magnesium transport out via proton antiporter | Mg [cytosol] + H [extra_organism] → H [cytosol] + Mg [extra_organism] | several | - | SO1178 | -
MGt5: magnesium transport inout via permease no H | Mg [cytosol] ⇌ Mg [extra_organism] | several | - | SO1145 or SO3984 or SO3966 or SO1941 or SO1565 | -
MOBDabc: molybdate transport via ABC system | ATP [cytosol] + H2O [cytosol] + Molybdate [extra_organism] → ADP [cytosol] + H [cytosol] + Molybdate [cytosol] + Phosphate [cytosol] | several | 3.6.3.29 | SO3863 and SO3864 and SO3865 | -
NAabcO: sodium transport out via ABC system | ATP [cytosol] + H2O [cytosol] + Sodium [cytosol] → ADP [cytosol] + H [cytosol] + Phosphate [cytosol] + Sodium [extra_organism] | several | 3.6.3.15, 3.6.3.7 | SO0069 and SO0070 | -
NAt3: sodium transport out via proton antiport | Sodium [cytosol] + H [extra_organism] → H [cytosol] + Sodium [extra_organism] | several | - | SO2886 or SO3747 or SO0935 or SO2537 or SO1366 | -
NAt3_2: sodium proton antiporter HNA is 2 | Sodium [cytosol] + 2 H [extra_organism] → 2 H [cytosol] + Sodium [extra_organism] | several | - | SO1336 | -
NH4t: ammonium transport via diffusion | Ammonium [extra_organism] ⇌ Ammonium [cytosol] | several | - | SO0760 | -
NIt3: nickel transport inout via proton antiporter | Ni2 [cytosol] + H [extra_organism] ⇌ H [cytosol] + Ni2 [extra_organism] | several | - | SO1178 | -
NMNP: NMN permease | NMN [extra_organism] → NMN [cytosol] | several | - | SO2713 | -
O2t: O2 transport in via diffusion | O2 [extra_organism] ⇌ O2 [cytosol] | several | - | - | -
OCDCAt2: Octadecanoate transport via proton symport | H [extra_organism] + octadecanoate n C180 [extra_organism] → H [cytosol] + octadecanoate n C180 [cytosol] | several | - | SO3099 or SO4232 | -
PIabc: phosphate transport via ABC system | ATP [cytosol] + H2O [cytosol] + Phosphate [extra_organism] → ADP [cytosol] + H [cytosol] + 2 Phosphate [cytosol] | several | 3.6.3.27 | (SO1560 and SO1723 and SO1724 and SO1725) or (SO4289 and SO4290 and SO4291 and SO4292) | -
PIt6: phosphate transport inout via proton symporter | H [extra_organism] + Phosphate [extra_organism] ⇌ H [cytosol] + Phosphate [cytosol] | several | - | SO1052 or SO3771 | -
PPAt2: propionate transport in via proton symport | H [extra_organism] + Propionate [extra_organism] → H [cytosol] + Propionate [cytosol] | several | - | - | -
PTRCORNt7: putrescineornithine antiporter | L Ornithine [cytosol] + Putrescine [extra_organism] ⇌ Putrescine [cytosol] + L Ornithine [extra_organism] | several | - | SO0313 | -
PTRCt2: putrescine transport in via proton symport reversible | H [extra_organism] + Putrescine [extra_organism] ⇌ H [cytosol] + Putrescine [cytosol] | several | - | SO0313 | -
PTRCabc: putrescine transport via ABC system | ATP [cytosol] + H2O [cytosol] + Putrescine [extra_organism] → ADP [cytosol] + H [cytosol] + Phosphate [cytosol] + Putrescine [cytosol] | several | 3.6.3.31 | SO1270 and SO1271 and SO1272 and SO1273 | -
PYRt2: pyruvate reversible transport via proton symport | H [extra_organism] + Pyruvate [extra_organism] ⇌ H [cytosol] + Pyruvate [cytosol] | several | - | - | -
SERt6: L serine transport inout via proton symport | H [extra_organism] + L Serine [extra_organism] ⇌ H [cytosol] + L Serine [cytosol] | several | - | SO0919 | -
SO4t2: sulfate transport in via proton symport | H [extra_organism] + Sulfate [extra_organism] → H [cytosol] + Sulfate [cytosol] | several | - | SO2286 or SO3553 | -
SULabc: sulfate transport via ABC system | ATP [cytosol] + H2O [cytosol] + Sulfate [extra_organism] → ADP [cytosol] + H [cytosol] + Phosphate [cytosol] + Sulfate [cytosol] | several | 3.6.3.25 | (SO0486 and SO0487 and SO0488) or (SO3602 and SO3600 and SO3601 and SO2899 and SO4652) or (SO3602 and SO3599 and SO3600 and SO3601 and SO2899) or (SO4655 and SO3599 and SO4653 and SO4654 and SO2899) or (SO4655 and SO4653 and SO4654 and SO2899 and SO4652) | -
THMDt2: thymidine transport in via proton symport | H [extra_organism] + Thymidine [extra_organism] → H [cytosol] + Thymidine [cytosol] | several | - | SO1214 or SO4296 or SO3706 or SO0093 | -
THMabc: thiamine transport via ABC system | ATP [cytosol] + H2O [cytosol] + Thiamin [extra_organism] → ADP [cytosol] + H [cytosol] + Phosphate [cytosol] + Thiamin [cytosol] | several | - | SO2713 | -
THRt3: L threonine transport out via proton antiport | L Threonine [cytosol] + H [extra_organism] → H [cytosol] + L Threonine [extra_organism] | several | - | SO0765 or SO0530 | -
TRPt6: L tryptophan transport inout via proton symport | H [extra_organism] + L Tryptophan [extra_organism] ⇌ H [cytosol] + L Tryptophan [cytosol] | several | - | SO4601 | -
TSULabc: thiosulfate transport via ABC system | ATP [cytosol] + H2O [cytosol] + Thiosulfate [extra_organism] → ADP [cytosol] + H [cytosol] + Phosphate [cytosol] + Thiosulfate [cytosol] | several | 3.6.3.25 | (SO3602 and SO3599 and SO3600 and SO3601) or (SO3602 and SO3600 and SO3601 and SO4652) or (SO4655 and SO3599 and SO4653 and SO4654) or (SO4655 and SO4653 and SO4654 and SO4652) | -
TTDCAt2: Tetradecanoate transport via proton symport | H [extra_organism] + tetradecanoate C140 [extra_organism] → H [cytosol] + tetradecanoate C140 [cytosol] | several | - | SO3099 or SO4232 | -
TYRt6: L tyrosine transport inout via proton symport | H [extra_organism] + L Tyrosine [extra_organism] ⇌ H [cytosol] + L Tyrosine [cytosol] | several | - | SO1074 or SO2065 | -
URAt6: uracil transport inout via proton symport | H [extra_organism] + Uracil [extra_organism] ⇌ H [cytosol] + Uracil [cytosol] | several | - | SO2879 | -
URIt2: uridine transport in via proton symport | H [extra_organism] + Uridine [extra_organism] → H [cytosol] + Uridine [cytosol] | several | - | SO1214 or SO4296 or SO3706 or SO0093 | -
VALt4: NaValine L symporter | Sodium [extra_organism] + L Valine [extra_organism] → Sodium [cytosol] + L Valine [cytosol] | several | - | SO0949 | -
WO4abc: tungstate transporter | ATP [cytosol] + H2O [cytosol] + tungstate [extra_organism] ⇌ ADP [cytosol] + H [cytosol] + Phosphate [cytosol] + tungstate [cytosol] | several | - | SO4719 and SO4720 and SO4721 | -
Kt2i: potassium irreversible transport via proton symporter | H [extra_organism] + K [extra_organism] → H [cytosol] + K [cytosol] | several | - | (SO0057 and SO0058) or SO0024 or SO0028 or (SO4281 and SO4282) | -
Kt3: potassium transport out via proton antiport | K [cytosol] + H [extra_organism] → H [cytosol] + K [extra_organism] | several | - | SO1647 or SO1481 or SO0695 | -

Genes: SO3503, SO1214, SO4296, SO3706, SO0093, SO3541, SO0858, SO3063, SO1044, SO1043, SO1042, SO1052, SO0534, SO4417, SO1001, SO0815, SO1034, SO1033, SO3709, SO1178, SO1145, SO3984, SO1941, SO3966, SO1565, SO0986, SO1302, SO1689, SO1805, SO1804, SO1803, SO1802, SO1801, SO0827, SO1522, SO1784, SO0742, SO0743, SO0744, SO2911, SO3134, SO3135, SO3136, SO1948, SO0922, SO3562, SO4004, SO0157, SO2923, SO1771, SO3779, SO3780, SO1307, SO3099, SO4232, SO1406, SO1407, SO0949, SO4601, SO0057, SO0058, SO0024, SO0028, SO4281, SO4282, SO1647, SO1481, SO0695, SO2865, SO3863, SO3864, SO3865, SO0069, SO0070, SO2886, SO3747, SO0935, SO2537, SO1366, SO1336, SO0354, SO0760, SO2713, SO1560, SO1723, SO1724, SO1725, SO4289, SO4290, SO4291, SO4292, SO3771, SO0313, SO1270, SO1271, SO1272, SO1273, SO0919, SO2286, SO3553, SO0486, SO0487, SO0488, SO3602, SO3600, SO3601, SO2899, SO4652, SO3599, SO4655, SO4653, SO4654, SO0765, SO0530, SO1074, SO2065, SO2879, SO4719, SO4720, SO4721